MNXR111675: R08096

Reaction: NADH (MNXM10) + H(+) (MNXM1) + citronellic acid (MNXM4528) = (S)-(-)-citronellal (MNXM6560) + NAD(+) (MNXM8) + H2O (WATER)
Mass and charge balanced.
Compounds:
- NADH (MNXM10; chebi:57945), C21H27N7O14P2, charge -2, SMILES NC(=O)C1=CN([C@@H]2O[C@H](COP(=O)([O-])OP(=O)([O-])OC[C@H]3O[C@@H](N4C=NC5=C4N=CN=C5N)[C@H](O)[C@@H]3O)[C@@H](O)[C@H]2O)C=CC1
- H(+) (MNXM1; mnx:PROTON), H, charge 1, SMILES [H+]
- citronellic acid (MNXM4528; chebi:80507), C10H18O2, charge 0, SMILES CC(C)=CCCC(C)CC(=O)O
- (S)-(-)-citronellal (MNXM6560; chebi:368), C10H18O, charge 0, SMILES CC(C)=CCC[C@H](C)CC=O
- NAD(+) (MNXM8; chebi:57540), C21H26N7O14P2, charge -1, SMILES NC(=O)C1=CC=C[N+]([C@@H]2O[C@H](COP(=O)([O-])OP(=O)([O-])OC[C@H]3O[C@@H](N4C=NC5=C4N=CN=C5N)[C@H](O)[C@@H]3O)[C@@H](O)[C@H]2O)=C1
- H2O (WATER; mnx:WATER), H2O, charge 0, SMILES [H]O[H]
EC numbers: 1.2.1.-

The same reaction in each source database:
- KEGG R08096: (S)-(-)-Citronellal + NAD+ + H2O <=> Citronellate + NADH + H+
- ModelSEED rxn07885 (R08096): H2O + NAD + (S)-(-)-Citronellal = NADH + 2 H+ + Citronellate
